# Zur regulon

Organism: Rhodospirillum rubrum ATCC 11170
Source: RegPrecise 3
Regulator type: Transcription factor
Regulation mode: repressor
Size: 3 genes in 1 operons
Method: comparative genomics reconstruction; positions are relative to the first gene's start codon

Regulated operons:
Operon znuC-znuB-znuA
  Site: AAAATGTGATGTTATAACGTTTT at -199 (score 6)
  znuC (Rru_A3702): Zinc ABC transporter, ATP-binding protein ZnuC
  znuB (Rru_A3703): Zinc ABC transporter, inner membrane permease protein ZnuB
  znuA (Rru_A3704): Zinc ABC transporter, periplasmic-binding protein ZnuA

Biological process: Zinc homeostasis
Effector: Zinc ion, (Zn2+)
Regulator family: FUR
Regulator locus tag: Rru_A1911
Regulog: Zur - Rhodospirillales
